Relations of Homo sapiens C1QTNF1-AS1 in Comparative Toxicogenomics Database, through Pathway Commons

C1QTNF1-AS1 is affected by cisplatin [PMID 27392435]; cyclosporin A [PMID 27989131]; propofol [PMID 35238236]; triclosan [PMID 30510588].